Peptidoglycan biosynthesis in Bacillus licheniformis

Class: Cell wall biogenesis

Member: UDP-N-acetylenolpyruvoylglucosamine reductase, gene murB, UniProt Q45305, EC 1.3.1.98
  UDP-N-acetyl-alpha-D-muramate + NADP(+) = UDP-N-acetyl-3-O-(1-carboxyvinyl)-alpha-D-glucosamine + NADPH + H(+) [RHEA:12248]
  Cofactors: FAD
  Location: Cytoplasm
  Function: Cell wall formation.
